A pathway in Homo sapiens.

Steps of the pathway (the order is not curated; it follows the arrows of the diagram):
1. (MHC-II alpha, MHC-II beta) binds TCR
2. cell -> cell
3. (CD86, CD80) binds CD28 (PMID 15467723)
4. IL6 binds IL6ST:IL6R complex
5. IL6ST:IL6R complex stimulates STAT3 [nucleus] (PMID 16648838)
6. STAT3 [nucleus] -| (STAT5A, STAT5B)
7. (STAT5A, STAT5B) stimulates FOXP3 [nucleus]
8. FOXP3 [nucleus] drives transcription or translation of FOXP3 (stimulated by IL2RB:IL2RA:IL2RG complex, FOXP3; PMID 26215792, 29456534)
9. FOXP3 -| IL2
10. FOXP3 -| IL7R
11. IL2 binds IL2RB:IL2RA:IL2RG complex
12. IL6ST:IL6R complex stimulates STAT3 [nucleus]
13. FOXP3 [nucleus] drives transcription or translation of FOXP3 (stimulated by FOXP3, IL2RB:IL2RA:IL2RG complex; PMID 30076771, 26215792, 29456534)
14. FOXP3 -| IL2 (PMID 26215792, 12522256)

Gene products (15): CD86, IL6ST, IL6R, CD28, CD80, IL2RB, FOXP3, IL2RA, IL6, STAT3, IL7R, IL2RG, IL2, STAT5A, STAT5B

Pathway name: FOXP3 in COVID-19
Homo sapiens pathway, WikiPathways WP5063
Classified as: disease pathway; regulatory T cell; COVID-19; T cell; professional antigen presenting cell

This pathways shows the role of FOXP3 in T cells in relation to Covid-19 severity.

Diagram labels: Antigen presenting cell; CD4+ T-cell; No specific interaction yet; Hyperactivated T cell; Regulatory T cell; Mild
References:
- C Orabona et al. (2004) CD28 induces immunostimulatory signals in dendritic cells via CD80 and CD86 Nature immunology. PMID 15467723
- H Shi et al. (2020) The inhibition of IL-2/IL-2R gives rise to CD8 + T cell and lymphocyte decrease through JAK1-STAT5 in critical patients with COVID-19 pneumonia Cell death and disease. PMID 32513989
- S Hori et al. (2003) Control of regulatory T cell development by the transcription factor Foxp3 Science. PMID 12522256
- A Shimizu et al. (1986) Structure and function of the interleukin 2 receptor: affinity conversion model Immunological reviews. PMID 3091479
- M Ono et al. (2016) Controversies concerning thymus-derived regulatory T cells: fundamental issues and a new perspective Immunology & Cell biology. PMID 26215792
- D Bending et al. (2019) From stability to dynamics: understanding molecular mechanisms of regulatory T cells through Foxp3 transcriptional dynamics Clinical and experimental immunology. PMID 30076771
- B Kalfaoglu et al. (2020) T-Cell Hyperactivation and Paralysis in Severe COVID-19 Infection Revealed by Single-Cell Analysis Frontiers in Immunology. PMID 33178221
- E Bettelli et al. (2006) Reciprocal developmental pathways for the generation of pathogenic effector TH17 and regulatory T cells Nature. PMID 16648838
- K Freudenberg et al. (2018) Critical Role of TGF-β and IL-2 Receptor Signaling in Foxp3 Induction by an Inhibitor of DNA Methylation Frontiers in Immunology. PMID 29456534
- C Huang et al. (2020) Clinical features of patients infected with 2019 novel coronavirus in Wuhan, China Lancet. PMID 31986264